MNXR155613: Diacylglycerol kinase(18:2(9Z,12Z)/20:4(5Z,8Z,11Z,14Z))

Reaction: 1,2-Diacyl-sn-glycerol(18:2(9Z,12Z)/20:4(5Z,8Z,11Z,14Z)) + ATP = 1-9,12-octadecadienoyl-2-5,8,11,14-eicosatetraenoyl-sn-glycerol-3-phosphate + ADP
Not balanced or not checked.

The same reaction in each source database:
- BiGG DAGK_LNA_ARA_c (Diacylglycerol kinase(18:2(9Z,12Z)/20:4(5Z,8Z,11Z,14Z))): ADP C10H12N5O10P2 + H+ + 1-9,12-octadecadienoyl-2-5,8,11,14-eicosatetraenoyl-sn-glycerol-3-phosphate = ATP C10H12N5O13P3 + 1,2-Diacyl-sn-glycerol(18:2(9Z,12Z)/20:4(5Z,8Z,11Z,14Z))
